sppl2 (ZFIN:ZDB-GENE-030131-4265)
Organism: Danio rerio
Type: Gene Ontology causal activity model

Annotated activities:
- sppl2b acts causally upstream of or within negative regulation of coagulation [PMID 15998642]